Kinetic measurements of one enzymatic reaction
Rattus norvegicus: 3(or 17)beta-hydroxysteroid dehydrogenase (EC 1.1.1.51), Akr1c12 (Q2MHD9). Source: Molecular cloning of a novel type of rat cytoplasmic 17beta-hydroxysteroid dehydrogenase distinct from the type 5 isozyme (PMID 16788056).
  - forward direction; tissue liver; rate law Michaelis-Menten; recombinant; pH 7.4, 25 °C; Km(5beta-Pregnane-3,20-dione) 1.6e-06 M, kcat/Km(5beta-Pregnane-3,20-dione) 8167 M^-1 s^-1, kcat 0.013 s^-1, concentration(NADH) 0.0001 M

Reaction: NADH + H+ + 5beta-Pregnane-3,20-dione <-> NAD+ + 20alpha-Hydroxy-5beta-pregnan-3-one (SABIO-RK)